HnoC regulon
Shewanella oneidensis MR-1, CollecTF

Regulator gene: Q8EE50

Repressed targets (3):
- SO_2144: site GTATAGGACAAATGTGACACGTTCAT at NC_004347.2:2251533-2251558, DNA-array expression analysis, DNAse footprinting, EMSA, GFP Promoter Fusion, Multiple sequence alignment (MSA), PMID 24218564
Operon SO_2541 to SO_2540
  - SO_2541: site ATCTATAAGACAAATAGGACAAATGCG at NC_004347.2:2672047-2672073, DNA-array expression analysis, DNAse footprinting, EMSA, GFP Promoter Fusion, Multiple sequence alignment (MSA), PMID 24218564
  - SO_2540
